5-phospho-alpha-D-ribose 1-diphosphate biosynthesis in Saccharomyces cerevisiae (strain ATCC 204508 / S288c) (Baker's yeast)

Class: Metabolic intermediate biosynthesis

Sub-pathway: 5-phospho-alpha-D-ribose 1-diphosphate from D-ribose 5-phosphate (route I)
Step 1 of 1: Ribose-phosphate pyrophosphokinase 1, gene PRS1 (YKL181W), UniProt P32895, EC 2.7.6.1
  D-ribose 5-phosphate + ATP = 5-phospho-alpha-D-ribose 1-diphosphate + AMP + H(+) [RHEA:15609] PMID:10212224, PMID:15280369, PMID:9108276
  Location: Cytoplasm
  Function: 5-phosphoribose 1-diphosphate synthase involved in nucleotide, histidine, and tryptophan biosynthesis. Active in heteromultimeric complexes with other 5-phosphoribose 1-diphosphate synthases (PRS2, PRS3, PRS4 and PRS5).
Step 1 of 1: Ribose-phosphate pyrophosphokinase 2, gene PRS2 (YER099C), UniProt P38620, EC 2.7.6.1
  D-ribose 5-phosphate + ATP = 5-phospho-alpha-D-ribose 1-diphosphate + AMP + H(+) [RHEA:15609] PMID:10212224, PMID:15280369
  Location: Cytoplasm
Step 1 of 1: Ribose-phosphate pyrophosphokinase 3, gene PRS3 (YHL011C), UniProt P38689, EC 2.7.6.1
  D-ribose 5-phosphate + ATP = 5-phospho-alpha-D-ribose 1-diphosphate + AMP + H(+) [RHEA:15609] PMID:10212224, PMID:15280369
  Location: Cytoplasm
Step 1 of 1: Ribose-phosphate pyrophosphokinase 4, gene PRS4 (YBL068W), UniProt P38063, EC 2.7.6.1
  D-ribose 5-phosphate + ATP = 5-phospho-alpha-D-ribose 1-diphosphate + AMP + H(+) [RHEA:15609] PMID:10212224, PMID:15280369
  Location: Cytoplasm
  Function: 5-phosphoribose 1-diphosphate synthase involved in nucleotide, histidine, and tryptophan biosynthesis. Active in heteromultimeric complexes with other 5-phosphoribose 1-diphosphate synthases (PRS2, PRS3, PRS4 and PRS5).
Step 1 of 1: Ribose-phosphate pyrophosphokinase 5, gene PRS5 (YOL061W), UniProt Q12265, EC 2.7.6.1
  D-ribose 5-phosphate + ATP = 5-phospho-alpha-D-ribose 1-diphosphate + AMP + H(+) [RHEA:15609] PMID:10212224, PMID:15280369, PMID:9829955
  Location: Cytoplasm
  Function: 5-phosphoribose 1-diphosphate synthase involved in nucleotide, histidine, and tryptophan biosynthesis. Active in heteromultimeric complexes with other 5-phosphoribose 1-diphosphate synthases (PRS2, PRS3, PRS4 and PRS5).
